Carbon metabolism and the DNA damage response in S. cerevisiae
Cross-talk between carbon metabolism and the DNA damage response in S. cerevisiae. Kobi J. Simpson-Lavy, et al. Cell Rep. ;12(11):1865-1875. PMC4581987, F7

Proposed signaling pathway based on data presented in this article.

Possible Homo sapiens genes, matched automatically to the figure's text: ATM, PRKACG, PRKAR2B, PRKACB, ADH4, PRKAR1B, PRKAR2A, PRKAR1A, PRKACA, NSMCE2
